MNXR184297: (4-alkanoyl-5-oxo-2,5-dihydrofuran-3-yl)methyl phosphate reductase

Reaction: H(+) (MNXM1) + NADPH (MNXM738702) + [4-(6-methyloctanoyl)-5-oxo-2H-furan-3-yl]methyl phosphate (MNXM819631) = NADP(+) (MNXM5) + [(3S,4R)-4-(6-methyloctanoyl)-5-oxooxolan-3-yl]methyl phosphate (MNXM819633)
Mass and charge balanced.
EC numbers: 1.3.1.113 ((4-alkanoyl-5-oxo-2,5-dihydrofuran-3-yl)methyl phosphate reductase)

The same reaction in each source database:
- MetaCyc RXN1UA-51: [(3S,4R)-4-(6-methyloctanoyl)-5-oxooxolan-3-yl]methyl phosphate + NADP+ <= [4-(6-methyloctanoyl)-5-oxo-2H-furan-3-yl]methyl phosphate + NADPH + H+
- ModelSEED rxn41883: NADP + [(3S)-4-(6-methyloctanoyl)-5-oxooxolan-3-yl]methyl phosphate = NADPH + H+ + [4-(6-methyloctanoyl)-5-oxo-2H-furan-3-yl]methyl phosphate
